LUC7L: innate immunity interactions
Curated in InnateDB. Organism: Homo sapiens.

- LUC7L interacts with NFKBIL1 (physical association). anti tag coimmunoprecipitation, embryonic kidney cell line, PMID 17353931; affinity chromatography technology, epithelial cell, embryonic kidney cell line, PMID 17353931
- Phosphorylation of LUC7L by SRPK2 (phosphorylation reaction; SRPK2 as enzyme, LUC7L as enzyme target). protein kinase assay, PMID 23602568
- Phosphorylation of LUC7L by SRPK1 (phosphorylation reaction; SRPK1 as enzyme, LUC7L as enzyme target). protein kinase assay, PMID 23602568
- SUZ12 interacts with LUC7L (physical association). anti bait coimmunoprecipitation, epithelial cell, prostate gland, PMID 24457600; affinity chromatography technology, PMID 24457600
- ZRANB2 interacts with LUC7L (physical association). anti tag coimmunoprecipitation, epithelial cell, embryonic kidney cell line, PMID 26186194